NPC2 (Homo sapiens): relations recorded in Comparative Toxicogenomics Database
Pathway Commons computed the links between genes from records about chemicals. Many just mean that two genes share a chemical or a treatment in the cited papers.

NPC2 has its expression controlled by ESR1 [PMID 20884965]; FGF2 [PMID 37664457]; NOG [PMID 27188386].
NPC2 has its state changed by AQP7 [PMID 11972053, 32406909]; AQP9 [PMID 11972053, 19341753, 32406909]; AS3MT [PMID 28537708, 32406909]; CTSL [PMID 23968587, 32406909]; GSTO1 [PMID 16930657, 32406909]; PNP [PMID 12928150, 19248796, 32406909]; SLCO1B1 [PMID 16479312, 32406909].
NPC2 is affected by 4,4'-sulfonyldiphenol [PMID 31601247]; 5-aza-2'-deoxycytidine [PMID 23300844]; Archazolid B [PMID 25218289]; Bisphenol B [PMID 34186270]; CGP 52608 [PMID 28238834]; Copper [PMID 20971185]; Resveratrol [PMID 17257620, 23557933]; Yessotoxin [PMID 30679557]; acrolein [PMID 32699268]; all-trans-retinoic acid [PMID 15498508]; alpha-pinene [PMID 32699268]; arsenite(3-) [PMID 32406909]; atrazine [PMID 22378314]; bisphenol A [PMID 25047013, 25181051, 29275510, 33221593, 37567409]; carcinogenic agent [PMID 22269147]; chloropicrin [PMID 26352163]; cisplatin [PMID 23300844]; cobalt dichloride [PMID 19376846]; curcumin [PMID 17198877]; dicrotophos [PMID 28302478]; diuron [PMID 35967413]; dorsomorphin [PMID 27188386]; ethyl methanesulfonate [PMID 23649840]; formaldehyde [PMID 23649840]; fulvestrant [PMID 31601247].
NPC2 is affected by genistein [PMID 20884965]; isoflavones [PMID 16365062]; ivermectin [PMID 32959892]; methyl methanesulfonate [PMID 23649840]; mutagen [PMID 22269147]; ouabain [PMID 16412265]; ozone [PMID 32699268, 35430440]; perfluorooctanoic acid [PMID 26879310]; phenylmercury acetate [PMID 26272509, 27188386]; phenylpropanolamine [PMID 27756839]; polychlorobiphenyl [PMID 21334430]; potassium dichromate [PMID 23718831]; rotenone [PMID 23186747, 29955902]; sodium arsenite [PMID 20816728]; sodium dichromate [PMID 17685462]; tamibarotene [PMID 15498508]; urethane [PMID 28818685]; valproic acid [PMID 19101580, 23179753, 27188386, 29154799]; volatile organic compound [PMID 32699268].
NPC2 is in a complex with G3BP1; RORA.